PRKRA: pathway-derived functional interactions
Reactome functional interaction network. Organism: Homo sapiens.

PRKRA acts on and is inhibited (-) by [activation, inhibition, same complex, shared input] EIF2AK2.
PRKRA acts on and is inhibited (-) by [activation, inhibition] ADAR, CENPS, CENPX, DNAJC3, DUS2, FAAP100, FAAP20, FAAP24, FANCA, FANCB, FANCC, FANCE, FANCF, FANCG, FANCL, FANCM, HSPA1B, HSPA8, NCK1, NPM1, SPHK1, STAT1, STAT3, TARBP2.
PRKRA is acted on by [expression control] CTBP2.
PRKRA is functionally linked, without direction, to [same complex] AGO2, DICER1.
PRKRA is functionally linked, without direction, to [same reaction] ILF3.